CRISPR-associated protein Csy2
KEGG ortholog K19128
Symbol: csy2

Functional classification
- KEGG Orthology (KO) > Brite Hierarchies > Protein families: signaling and cellular processes > Prokaryotic defense system
- Prokaryotic defense system > CRISPR-Cas system > Type I CRISPR-Cas system > Subtype I-F factors

References
- Haurwitz RE et al. Csy4 relies on an unusual catalytic dyad to position and cleave CRISPR RNA. EMBO J 31:2824-32 (2012) doi:10.1038/emboj.2012.107
